Source: MiMeDB, the Microbial Metabolites Database

Reactions (main precursor => main product)
Cyclic GMP => Cyclic GMP; type: 35cgmp nuclear transport; found in 1 microbe; source VMH

Subsystem: Transport, nuclear